EC 2.4.1.87: N-acetyllactosaminide 3-alpha-galactosyltransferase (BRENDA) (part 2 of 3)
Reaction: UDP-alpha-D-galactose + beta-D-galactosyl-(1->4)-beta-N-acetyl-D-glucosaminyl-R = UDP + alpha-D-galactosyl-(1->3)-beta-D-galactosyl-(1->4)-beta-N-acetylglucosaminyl-R (where R can be OH, an oligosaccharide or a glycoconjugate)

Cofactors:
- UDP; Homo sapiens [Shoemaker 2008]

Metals and ions:
- Co2+ (slight activation); Mus musculus [Stults 1999]
- Fe2+ (assay in presence of 5 mM Mg2+, Mn2+, or Fe2+); Escherichia coli [Chen 2016]
- Mg2+ (assay in presence of 5 mM Mg2+, Mn2+, or Fe2+); Escherichia coli [Chen 2016]
- Mg2+ (required for activity); Streptococcus pneumoniae [Han 2012]
- Mg2+ (slight activation); Bos taurus, Mus musculus [Van den Eijnden 1983a, Elices 1987, Stults 1999]
- Mn2+; Bos taurus, Homo sapiens [Molina 2007, Shoemaker 2008]
- Mn2+ (10-20 mM, required); Oryctolagus cuniculus [Basu 1973]
- Mn2+ (Km 6.1 mM); Bos taurus [Van den Eijnden 1983a]
- Mn2+ (assay in presence of 5 mM Mg2+, Mn2+, or Fe2+); Escherichia coli [Chen 2016]
- Mn2+ (binding structure at the catalytic domain, structure model, overview); Bos taurus [Tumbale 2008a]
- Mn2+ (can only poorly be substituted by Co2+, Cd2+, Zn2+, Ni2+); Oryctolagus cuniculus [Basu 1973]
- Mn2+ (can partially be substituted by Mg2+); Bos taurus [Elices 1987]
- Mn2+ (pronounced requirement); Bos taurus, Mus musculus [Van den Eijnden 1983a, Elices 1987, Stults 1999]
- Mn2+ (required); Mus musculus, Rattus norvegicus [Joziasse 1992, Elices 1986, Van den Eijnden 1983b]
- MnCl2; Bos taurus [Jamaluddin 2009, Pasek 2009, Tumbale 2008b]
- Zn2+ (slight activation); Mus musculus [Stults 1999]

Activators (+):
- Triton X-100 (absolute requirement, maximal activity at 0.5-1.0% v/v); Mus musculus [Elices 1986]
- Triton X-100 (activates); Bos taurus, Mus musculus [Van den Eijnden 1983a, Stults 1999]
- Triton X-100 (at 0.8% v/v 4fold stimulation); Bos taurus [Van den Eijnden 1983a]

Inhibitors (-):
- alpha-lactalbumin; Bos taurus [Elices 1987]
- diethyl dicarbonate; Mus musculus [Stults 1999]
- EDTA; Oryctolagus cuniculus, Mus musculus [Basu 1973, Elices 1987, Stults 1999]
- EDTA (weak); Bos taurus [Van den Eijnden 1983a, Elices 1987]
- Galbeta(1-3)GlcNAc-C8 (strong); Mus musculus [Stults 1999]
- octyl 3-amino-3-deoxy-3-N-(2-diazo-3,3,3-trifluoropropionyl-beta-D-galactopyranosyl-(1,4)-2-acetamido-2-deoxy-beta-D-glucopyranoside) (i.e. DTFP-LacNAc-C8); Mus musculus [Stults 1999]

Ki:
- 0.27 mM for Galbeta(1-3)GlcNAc-C8; Mus musculus [Stults 1999]
- 0.3 mM for octyl 3-amino-3-deoxy-3-N-(2-diazo-3,3,3-trifluoropropionyl-beta-D-galactopyranosyl-(1,4)-2-acetamido-2-deoxy-beta-D-glucopyranoside); Mus musculus [Stults 1999]

KM:
- Km-values for substituted LacNAc-saccharides containing Galalpha(1-3)Gal epitope; Mus musculus [Stults 1999]
- steady-state kinetics; Bos taurus [Tumbale 2008a]
- 0.00069 mM for UDP-galactose (37°C, mutant enzyme E317Q, hydrolase reaction); Bos taurus [Zhang 2003]
- 0.004 mM for UDP-galactose (mutant AGG kia, lactose as acceptor, 37°C, MnCl2, 25 mM Tris-HCl, pH 7.0); Bos taurus [Pasek 2009]
- 0.01 mM for UDP-galactose (37°C, mutant enzyme R365K, hydrolase reaction); Bos taurus [Zhang 2003]
- 0.014 mM for UDP-galactose (mutant SGG kia, lactose as acceptor, 37°C, MnCl2, 25 mM Tris-HCl, pH 7.0); Bos taurus [Pasek 2009]
- 0.04 mM for UDP-galactose (AGGL mutant, lactose, pH 6, 30°C); Bos taurus [Tumbale 2008b]
- 0.042 mM for UDP-galactose (mutant AGG ka, lactose as acceptor, 37°C, MnCl2, 25 mM Tris-HCl, pH 7.0); Bos taurus [Pasek 2009]
- 0.068 mM for UDP-N-acetylgalactosamine (mutant AGG kia, lactose as acceptor, 37°C, MnCl2, 25 mM Tris-HCl, pH 7.0); Bos taurus [Pasek 2009]
- 0.07 mM for UDP-galactose (mutant SGG ka, lactose as acceptor, 37°C, MnCl2, 25 mM Tris-HCl, pH 7.0); Bos taurus [Pasek 2009]
- 0.1 mM for beta-D-Gal(1-4)-D-GlcNAc(1-2)-[beta-D-Gal(1-4)beta-D-GlcNAc(1-6)]-D-Man; Mus musculus [Elices 1986]
- 0.1 mM for UDP-galactose (37°C, wild-type enzyme, hydrolase reaction); Bos taurus [Zhang 2003]
- 0.101 mM for UDP-N-acetylgalactosamine (mutant SGG kia, lactose as acceptor, 37°C, MnCl2, 25 mM Tris-HCl, pH 7.0); Bos taurus [Pasek 2009]
- 0.12 mM for UDP-galactose (wild-type, N-acetyllactosamine, pH 6, 30°C); Bos taurus [Tumbale 2008b]
- 0.13 mM for UDP-galactose (37°C, mutant enzyme E317Q, galactosyltransferase reaction); Bos taurus [Zhang 2003]
- 0.13 mM for UDP-galactose (wild-type kia, lactose as acceptor, 37°C, MnCl2, 25 mM Tris-HCl, pH 7.0); Bos taurus [Pasek 2009]
- 0.14 mM for UDP-galactose; Oryctolagus cuniculus [Basu 1973]
- 0.15 mM for UDP-galactose (37°C, mutant enzyme Q247E, hydrolase reaction); Bos taurus [Zhang 2003]
- 0.15 mM for UDP-galactose (AGGL mutant, N-acetyllactosamine, pH 6, 30°C); Bos taurus [Tumbale 2008b]
- 0.16 mM for UDP-galactose (wild-type, lactose, pH 6, 30°C); Bos taurus [Tumbale 2008b]
- 0.2 mM for UDP-galactose; Bos taurus [Van den Eijnden 1983a]
- 0.25 mM for beta-D-Gal(1-4)beta-D-GlcNAc(1-2)-D-Man; Mus musculus [Elices 1986]
- 0.25 mM for UDP-N-acetylgalactosamine (AGGL mutant, lactose, pH 6, 30°C); Bos taurus [Tumbale 2008b]
- 0.31 mM for beta-D-Gal(1-4)beta-D-GlcNAc(1-6)-D-Man; Mus musculus [Elices 1986]
- 0.31 mM for Gal-beta-1,4-GlcNAc-(CH2)8CO2CH3; Bos taurus [Molina 2007]
- 0.43 mM for UDP-galactose (37°C, wild-type enzyme, galactosyltransferase reaction); Bos taurus [Zhang 2003]
- 0.5 mM for UDP-N-acetylgalactosamine (mutant AGG ka, lactose as acceptor, 37°C, MnCl2, 25 mM Tris-HCl, pH 7.0); Bos taurus [Pasek 2009]
- 0.57 mM for Galbeta(1-4)GlcNAcbeta(1-2)Man(1-3)Manbeta(1-4)GlcNAc; Bos taurus [Blanken 1985]
- 0.6 mM for N-acetyllactosamine (10 mM MnCl2, 0.3 mM UDP-galactose); Bos taurus [Jamaluddin 2009]
- 0.6 mM for N-acetyllactosamine (wild-type, UDP-galactose, pH 6, 30°C); Bos taurus [Tumbale 2008b]
- 0.64 mM for UDP-N-acetylgalactosamine (AGGL mutant, N-acetyllactosamine, pH 6, 30°C); Bos taurus [Tumbale 2008b]
- 0.66 mM for UDP-galactose (37°C, mutant enzyme Q247E, galactosyltransferase reaction); Bos taurus [Zhang 2003]
- 0.67 mM for UDP-Gal; Bos taurus [Molina 2007]
- 0.72 mM for UDP-galactose (37°C, mutant enzyme R365K, galactosyltransferase reaction); Bos taurus [Zhang 2003]
- 0.74 mM for UDP-galactose (wild-type kib, lactose as acceptor, 37°C, MnCl2, 25 mM Tris-HCl, pH 7.0); Bos taurus [Pasek 2009]
- 0.74 mM for UDP-N-acetylgalactosamine (mutant SGG ka, lactose as acceptor, 37°C, MnCl2, 25 mM Tris-HCl, pH 7.0); Bos taurus [Pasek 2009]
- 0.79 mM for UDP-galactose (wild-type ka, lactose as acceptor, 37°C, MnCl2, 25 mM Tris-HCl, pH 7.0); Bos taurus [Pasek 2009]
- 1 mM for p-nitrophenyl-beta-D-galactoside (10 mM MnCl2, 0.3 mM UDP-galactose); Bos taurus [Jamaluddin 2009]
- 1.02 mM for UDP-galactose (37°C, mutant enzyme H280Q, galactosyltransferase reaction); Bos taurus [Zhang 2003]
- 1.15 mM for beta-D-Gal(1-4)-D-GlcNAc; Mus musculus [Elices 1986]
- 1.25 mM for asialo-alpha1-acid glycoprotein; Bos taurus [Blanken 1985]
- 1.39 mM for beta-D-Gal(1-4)-D-GlcNAc; Bos taurus [Blanken 1985]
- 1.67 mM for galactosyl-1,3-N-acetylglucosaminyl-1,3-galactosyl-1,4-glucosyl-1,1-ceramide; Oryctolagus cuniculus [Basu 1973]
- 100 mM for lactose (AGGL mutant, UDP-galactose, pH 6, 30°C); Bos taurus [Tumbale 2008b]
- 107 mM for p-nitrophenyl-alpha-D-galactoside (10 mM MnCl2, 0.3 mM UDP-galactose); Bos taurus [Jamaluddin 2009]
- 12.6 mM for UDP-galactose; Mus musculus [Elices 1986]
- 12.8 mM for lactose (37°C, mutant enzyme R365K, galactosyltransferase reaction); Bos taurus [Zhang 2003]
- 13 mM for N-acetyllactosamine (AGGL mutant, UDP-galactose, pH 6, 30°C); Bos taurus [Tumbale 2008b]
- 15 mM for N-acetyllactosamine (AGGL mutant, UDP-N-acetylgalactosamine, pH 6, 30°C); Bos taurus [Tumbale 2008b]
- 16 mM for beta-D-Gal(1-3)beta-D-GlcNAc(1-3)beta-D-Gal(1-4)-D-Glc; Bos taurus [Blanken 1985]
- 180 mM for lactose (mutant SGG kb, UDP-galactose as donor, lactose as acceptor, 37°C, MnCl2, 25 mM Tris-HCl, pH 7.0); Bos taurus [Pasek 2009]
- 19.9 mM for lactose (37°C, wild-type enzyme, galactosyltransferase reaction); Bos taurus [Zhang 2003]
- 2.7 mM for N-acetyllactosamine; Bos taurus [Van den Eijnden 1983a]
- 20.2 mM for lactose (37°C, mutant enzyme Q247E, galactosyltransferase reaction); Bos taurus [Zhang 2003]
- 233 mM for lactose (37°C, mutant enzyme E317Q, galactosyltransferase reaction); Bos taurus [Zhang 2003]
- 25.7 mM for UDP-galactose (mutant AGG kib, lactose as acceptor, 37°C, MnCl2, 25 mM Tris-HCl, pH 7.0); Bos taurus [Pasek 2009]
- 258 mM for lactose (mutant AGG kb, UDP-N-acetylgalactosamine as donor, lactose as acceptor, 37°C, MnCl2, 25 mM Tris-HCl, pH 7.0); Bos taurus [Pasek 2009]
- 270 mM for UDP-galactose (mutant AGG kb, lactose as acceptor, 37°C, MnCl2, 25 mM Tris-HCl, pH 7.0); Bos taurus [Pasek 2009]
- 3.7 mM for asialo-alpha1-acid glycoprotein; Bos taurus [Van den Eijnden 1983a]
- 30 mM for lactose (wild-type, UDP-galactose, pH 6, 30°C); Bos taurus [Tumbale 2008b]
- 33.6 mM for lactose (37°C, mutant enzyme H280Q, galactosyltransferase reaction); Bos taurus [Zhang 2003]
- 330 mM for lactose (mutant SGG kb, UDP-N-acetylgalactosamine as donor, lactose as acceptor, 37°C, MnCl2, 25 mM Tris-HCl, pH 7.0); Bos taurus [Pasek 2009]
- 36 mM for UDP-galactose (mutant SGG kib, lactose as acceptor, 37°C, MnCl2, 25 mM Tris-HCl, pH 7.0); Bos taurus [Pasek 2009]
- 36.1 mM for UDP-N-acetylgalactosamine (mutant AGG kib, lactose as acceptor, 37°C, MnCl2, 25 mM Tris-HCl, pH 7.0); Bos taurus [Pasek 2009]
- 392 mM for D-galactose (10 mM MnCl2, 0.3 mM UDP-galactose); Bos taurus [Jamaluddin 2009]
- 4.5 mM for lactose (wild-type kb, UDP-galactose as donor, lactose as acceptor, 37°C, MnCl2, 25 mM Tris-HCl, pH 7.0); Bos taurus [Pasek 2009]
- 45.8 mM for UDP-N-acetylgalactosamine (mutant SGG kib, lactose as acceptor, 37°C, MnCl2, 25 mM Tris-HCl, pH 7.0); Bos taurus [Pasek 2009]
- 9 mM for beta-D-Gal(1-4)-D-Glc; Bos taurus [Blanken 1985]
- 98 mM for lactose (AGGL mutant, UDP-N-acetylgalactosamine, pH 6, 30°C); Bos taurus [Tumbale 2008b]

kcat:
- 0.00013 s-1 for UDP-galactose (37°C, mutant enzyme E317Q, hydrolase reaction); Bos taurus [Zhang 2003]
- 0.0014 s-1 for UDP-galactose (37°C, mutant enzyme R365K, hydrolase reaction); Bos taurus [Zhang 2003]
- 0.0067 s-1 for UDP-galactose (AGGL mutant, N-acetyllactosamine, pH 6, 30°C); Bos taurus [Tumbale 2008b]
- 0.0099 s-1 for UDP-galactose (AGGL mutant, lactose, pH 6, 30°C); Bos taurus [Tumbale 2008b]
- 0.011 s-1 for UDP-galactose (37°C, mutant enzyme Q247E, hydrolase reaction); Bos taurus [Zhang 2003]
- 0.016 s-1 for UDP-galactose (37°C, wild-type enzyme, hydrolase reaction); Bos taurus [Zhang 2003]
- 0.02 s-1 for UDP-galactose (mutant AGG, lactose as acceptor, 37°C, MnCl2, 25 mM Tris-HCl, pH 7.0); Bos taurus [Pasek 2009]
- 0.045 s-1 for UDP-N-acetylgalactosamine (AGGL mutant, N-acetyllactosamine, pH 6, 30°C); Bos taurus [Tumbale 2008b]
- 0.059 s-1 for p-nitrophenyl-alpha-D-galactoside (10 mM MnCl2, 0.3 mM UDP-galactose); Bos taurus [Jamaluddin 2009]
- 0.095 s-1 for UDP-N-acetylgalactosamine (AGGL mutant, lactose, pH 6, 30°C); Bos taurus [Tumbale 2008b]
- 0.1 s-1 for UDP-galactose (mutant SGG, lactose as acceptor, 37°C, MnCl2, 25 mM Tris-HCl, pH 7.0); Bos taurus [Pasek 2009]
- 0.14 s-1 for lactose (37°C, mutant enzyme Q247E, galactosyltransferase reaction); Bos taurus [Zhang 2003]
- 0.14 s-1 for UDP-galactose (37°C, mutant enzyme Q247E, galactosyltransferase reaction); Bos taurus [Zhang 2003]
- 0.17 s-1 for lactose (37°C, mutant enzyme R365K, galactosyltransferase reaction); Bos taurus [Zhang 2003]
- 0.17 s-1 for UDP-galactose (37°C, mutant enzyme R365K, galactosyltransferase reaction); Bos taurus [Zhang 2003]
- 0.3 s-1 for UDP-N-acetylgalactosamine (mutant AGG, lactose as acceptor, 37°C, MnCl2, 25 mM Tris-HCl, pH 7.0); Bos taurus [Pasek 2009]
- 0.32 s-1 for D-galactose (10 mM MnCl2, 0.3 mM UDP-galactose); Bos taurus [Jamaluddin 2009]
- 0.4 s-1 for UDP-N-acetylgalactosamine (mutant SGG, lactose as acceptor, 37°C, MnCl2, 25 mM Tris-HCl, pH 7.0); Bos taurus [Pasek 2009]
- 0.77 s-1 for lactose (37°C, mutant enzyme H280Q, galactosyltransferase reaction); Bos taurus [Zhang 2003]
- 0.77 s-1 for UDP-galactose (37°C, mutant enzyme H280Q, galactosyltransferase reaction); Bos taurus [Zhang 2003]
- 1.1 s-1 for p-nitrophenyl-beta-D-galactoside (10 mM MnCl2, 0.3 mM UDP-galactose); Bos taurus [Jamaluddin 2009]
- 1.9 s-1 for N-acetyllactosamine (10 mM MnCl2, 0.3 mM UDP-galactose); Bos taurus [Jamaluddin 2009]
- 1.91 s-1 for UDP-galactose (wild-type, N-acetyllactosamine, pH 6, 30°C); Bos taurus [Tumbale 2008b]
- 3.4 s-1 for UDP-galactose (wild-type, lactose as acceptor, 37°C, MnCl2, 25 mM Tris-HCl, pH 7.0); Bos taurus [Pasek 2009]
- 4.8 s-1 for UDP-galactose (wild-type, lactose, pH 6, 30°C); Bos taurus [Tumbale 2008b]
- 6.4 s-1 for lactose (37°C, wild-type enzyme, galactosyltransferase reaction); Bos taurus [Zhang 2003]
- 6.4 s-1 for UDP-galactose (37°C, wild-type enzyme, galactosyltransferase reaction); Bos taurus [Zhang 2003]

kcat/KM:
- 0.000074 mM-1 s-1 for lactose (mutant AGG kcat/kb, UDP-galactose as donor, lactose as acceptor, 37°C, MnCl2, 25 mM Tris-HCl, pH 7.0); Bos taurus [Pasek 2009]
- 0.00055 mM-1 s-1 for lactose (mutant SGG kcat/kb, UDP-galactose as donor, lactose as acceptor, 37°C, MnCl2, 25 mM Tris-HCl, pH 7.0); Bos taurus [Pasek 2009]
- 0.0006 mM-1 s-1 for p-nitrophenyl-alpha-D-galactoside (10 mM MnCl2, 0.3 mM UDP-galactose); Bos taurus [Jamaluddin 2009]
- 0.0007 mM-1 s-1 for lactose (mutant SGG kcat/kb, UDP-N-acetylgalactosamine as donor, lactose as acceptor, 37°C, MnCl2, 25 mM Tris-HCl, pH 7.0); Bos taurus [Pasek 2009]
- 0.0008 mM-1 s-1 for D-galactose (10 mM MnCl2, 0.3 mM UDP-galactose); Bos taurus [Jamaluddin 2009]
- 0.0011 mM-1 s-1 for lactose (mutant AGG kcat/kb, UDP-N-acetylgalactosamine as donor, lactose as acceptor, 37°C, MnCl2, 25 mM Tris-HCl, pH 7.0); Bos taurus [Pasek 2009]
- 0.5 mM-1 s-1 for UDP-galactose (mutant AGG kcat/ka, lactose as acceptor, 37°C, MnCl2, 25 mM Tris-HCl, pH 7.0); Bos taurus [Pasek 2009]
- 0.5 mM-1 s-1 for UDP-N-acetylgalactosamine (mutant SGG kcat/ka, lactose as acceptor, 37°C, MnCl2, 25 mM Tris-HCl, pH 7.0); Bos taurus [Pasek 2009]
- 0.6 mM-1 s-1 for UDP-N-acetylgalactosamine (mutant AGG kcat/ka, lactose as acceptor, 37°C, MnCl2, 25 mM Tris-HCl, pH 7.0); Bos taurus [Pasek 2009]
- 0.75 mM-1 s-1 for lactose (wild-type kcat/kb, UDP-galactose as donor, lactose as acceptor, 37°C, MnCl2, 25 mM Tris-HCl, pH 7.0); Bos taurus [Pasek 2009]
- 1.1 mM-1 s-1 for p-nitrophenyl-beta-D-galactoside (10 mM MnCl2, 0.3 mM UDP-galactose); Bos taurus [Jamaluddin 2009]
- 1.4 mM-1 s-1 for UDP-galactose (mutant SGG kcat/ka, lactose as acceptor, 37°C, MnCl2, 25 mM Tris-HCl, pH 7.0); Bos taurus [Pasek 2009]
- 3.2 mM-1 s-1 for N-acetyllactosamine (10 mM MnCl2, 0.3 mM UDP-galactose); Bos taurus [Jamaluddin 2009]
- 4.3 mM-1 s-1 for UDP-galactose (wild-type kcat/ka, lactose as acceptor, 37°C, MnCl2, 25 mM Tris-HCl, pH 7.0); Bos taurus [Pasek 2009]

Specific activity:
- mutant AAA, 20 or 200 mM lactose as acceptor, 14 and 41% galactosyltransferase activity (UDP-galactose as donor), 4 and 6% N-acetylgalactosamine transferase activity (UDP-N-acetylgalactosamine as donor), 37°C, MnCl2, 25 mM Tris-HCl, pH 7.0; Bos taurus [Pasek 2009]
- mutant AGG, 20 or 200 mM lactose as acceptor, 0.4 and 1% galactosyltransferase activity (UDP-galactose as donor), 0.3 and 2% N-acetylgalactosamine transferase activity (UDP-N-acetylgalactosamine as donor), 37°C, MnCl2, 25 mM Tris-HCl, pH 7.0; Bos taurus [Pasek 2009]
- mutant GAG, 20 or 200 mM lactose as acceptor, 5 and 27% galactosyltransferase activity (UDP-galactose as donor), 4 and 6% N-acetylgalactosamine transferase activity (UDP-N-acetylgalactosamine as donor), 37°C, MnCl2, 25 mM Tris-HCl, pH 7.0; Bos taurus [Pasek 2009]
- mutant LGG, 20 or 200 mM lactose as acceptor, 2 and 1% galactosyltransferase activity (UDP-galactose as donor), 3 and 2% N-acetylgalactosamine transferase activity (UDP-N-acetylgalactosamine as donor), 37°C, MnCl2, 25 mM Tris-HCl, pH 7.0; Bos taurus [Pasek 2009]
- mutant SGG, 20 or 200 mM lactose as acceptor, 5 and 5% galactosyltransferase activity (UDP-galactose as donor), 2 and 11% N-acetylgalactosamine transferase activity (UDP-N-acetylgalactosamine as donor), 37°C, MnCl2, 25 mM Tris-HCl, pH 7.0; Bos taurus [Pasek 2009]
- mutant TGG, 20 or 200 mM lactose as acceptor, 3 and 15% galactosyltransferase activity (UDP-galactose as donor), 1 and 6% N-acetylgalactosamine transferase activity (UDP-N-acetylgalactosamine as donor), 37°C, MnCl2, 25 mM Tris-HCl, pH 7.0; Bos taurus [Pasek 2009]
- mutant VGG, 20 or 200 mM lactose as acceptor, 4 and 16% galactosyltransferase activity (UDP-galactose as donor), 0.5 and 3% N-acetylgalactosamine transferase activity (UDP-N-acetylgalactosamine as donor), 37°C, MnCl2, 25 mM Tris-HCl, pH 7.0; Bos taurus [Pasek 2009]
- relative activity: 100% wild-type, 0.1% mutant E317A, 0.4% mutant E317D, 0.8% mutant E317C, 0.1% mutant E317H; Bos taurus [Molina 2007]
- scale up, recombinant enzyme; Mus musculus [Stults 1999]
- 0.001 µmol/min/mg (membrane fraction); Mus musculus [Elices 1986]
- 1.1 µmol/min/mg (wild-type, UDP-galactose as donor, lactose as acceptor, 37°C, MnCl2, 25 mM Tris-HCl, pH 7.0); Bos taurus [Pasek 2009]
- 265 µmol/min/mg (purified enzyme); Mus musculus [Elices 1986]
- 4.3 µmol/min/mg; Bos taurus [Blanken 1985]

Function:
- identification and quantification of 47 N-glycans from wild-type and enzyme kockout pig fibroblasts using MALDI-TOF mass spectrometry, overview; Sus scrofa [Park 2015]
- reaction mechanism: substrate-assisted mechanism for retaining glycosyltransferases consisting of the stabilization of the developing negative charge on the beta-phosphate by the hydrogen of the attacking hydroxyl group of the acceptor molecule. This interaction is impaired in the alpha1,3-GalT reactants, which explains why Glu317 is required to nucleophilically assist initial catalysis by pushing leaving-group departure. The presence of Glu317 opens the door to the possibility of a double-displacement mechanism in GT6 family. In alpha1,3-GalT the substrate-assisted catalysis might be necessary in both mechanisms, because the nucleophilic strength of Glu317 is reduced by the interactions it makes to ensure proper acceptor binding. The same effect might be found in the absence of the acceptor when Glu317 interacts with water molecules, quantum mechanics/molecular mechanics dynamic simulations analysis, overview; Bos taurus [Gomez 2013]
- the N-terminal loop is folded when the acceptor substrate is bound in the active site, substrate binding structure and analysis using ab initio quantum mechanics/molecular mechanics dynamic simulations, overview; Micrococcus luteus, Bos taurus [Ardevol 2015]
- evolution (alpha1,3-galactosyltransferase gene displays unique evolutionary characteristics. This gene appeared early in mammalian evolution and is absent in other vertebrates. The alpha1,3GT gene is active in marsupials, nonprimate placental mammals, lemurs (prosimians) and New World monkeys, encoding the alpha1,3GT enzyme that synthesizes a carbohydrate antigen called alpha-gal epitope. The alpha-gal epitope is present in large numbers on cell membrane glycolipids and glycoproteins. The alpha1,3GT gene is inactivated in ancestral Old World monkeys and apes by frameshift single-base deletions forming premature stop codons. Because of this gene inactivation, humans, apes, and Old World monkeys lack alpha-gal epitopes and naturally produce an antibody called the anti-Gal antibody which binds specifically to alpha-gal epitopes and which is the most abundant antibody in humans. The evolutionary event that resulted in the inactivation of the alpha1,3GT gene in ancestral Old World primates might have been mediated by a pathogen endemic to Eurasia-Africa landmass that exerted pressure for selection of primate populations lacking the alpha-gal epitope. Once the alpha-gal epitope was eliminated, primates could produce the anti-Gal antibody, possibly as means of defense against pathogens expressing this epitope); Platyrrhini, Hominoidea, Homo sapiens, Metatheria, Cercopithecoidea, Lemuridae, Eutheria [Galili 2014]
- evolution (alpha1,3-galactosyltransferase gene displays unique evolutionary characteristics. This gene appeared early in mammalian evolution and is absent in other vertebrates. The alpha1,3GT gene is active in marsupials, nonprimate placental mammals, lemurs (prosimians) and New World monkeys, encoding the alpha1,3GT enzyme that synthesizes a carbohydrate antigen called alpha-gal epitope. The alpha-gal epitope is present in large numbers on cell membrane glycolipids and glycoproteins. The alpha1,3GT gene is inactivated in ancestral Old World monkeys and apes by frameshift single-base deletions forming premature stop codons. Because of this gene inactivation, humans, apes, and Old World monkeys lack alpha-gal epitopes and naturally produce an antibody called the anti-Gal antibody which binds specifically to alpha-gal epitopes and which is the most abundant antibody in humans. The evolutionary event that resulted in the inactivation of the alpha1,3GT gene in ancestral Old World primates might have been mediated by a pathogen endemic to Eurasia-Africa landmass that exerted pressure for selection of primate populations lacking the alpha-gal epitope. Once the alpha-gal epitope was eliminated, primates could produce the anti-Gal antibody, possibly as means of defense against pathogens expressing this epitope. Phylogenetic analysis); Platyrrhini, Macaca mulatta, Chlorocebus sabaeus, Pan troglodytes, Pongo pygmaeus, Erythrocebus patas, Saimiri sp., Gorilla gorilla, Callithrix jacchus, Ateles sp., Pongo abelii [Galili 2014]
- evolution (the enzyme is a family 6 glycosyltransferase); Micrococcus luteus, Bos taurus [Ardevol 2015]
- evolution (the enzyme is a family 6 glycosyltransferase, family members have a nucleophilic residue (Glu317) situated close to the anomeric carbon); Bos taurus [Gomez 2013]
- malfunction (absence of galactose-alpha-1,3-galactose residue in the GalT-KO pig cells results in a higher level of overall fucosylated N-glycans in GalT-KO pig fibroblasts compared to wild-type pig fibroblasts, the relative quantity of the N-glycolylneuraminic acid antigen is also slightly higher in the GalT-KO pigs, mutant phenotype, overview); Sus scrofa [Park 2015]
- metabolism (Otg proteins are involved in alpha1,3-galactosylation of O- and N-linked glycans); Schizosaccharomyces pombe [Ohashi 2012]
- metabolism (synthesis of biologically active oligosaccharides); Bos taurus [Jamaluddin 2009]
- physiological function (the wciN gene encodes a galactosyltransferase involved in the repeating unit assembly of Pneumococcus type 6B capsular polysaccharide); Streptococcus pneumoniae [Han 2012]

Localisation:
- membrane; Mus musculus, Bos taurus [Blake 1981, Elices 1987, Elices 1986]
- membrane (bound); Bos taurus, Mus musculus [Van den Eijnden 1983a, Stults 1999]
- microsome; Mus musculus [Blake 1981]

Source tissue:
- aorta; Sus scrofa [Mercier 2002]
- B95-8 cell; Callithrix jacchus [Henion 1994]
- bone marrow; Oryctolagus cuniculus [Basu 1973]
- brain; Rattus norvegicus [Taylor 2003]
- Ehrlich ascites carcinoma cell; Mus musculus [Blake 1981, Elices 1987, Elices 1989, Elices 1986]
- endothelium (primary and permanent, aortic); Sus scrofa [Mercier 2002]
- fibroblast (cultured from ear skin biopsies); Sus scrofa [Park 2015]
- heart; Rattus norvegicus [Taylor 2003]
- hepatocyte; Sus scrofa [Wang 2020]
- kidney; Sus scrofa, Rattus norvegicus [Mercier 2002, Taylor 2003]
- liver; Rattus norvegicus [Taylor 2003]
- liver (fetal); Bos taurus [Beyer 1981]
- macrophage; Mus musculus [Joziasse 1992]
- Novikoff ascites tumor cell; Rattus norvegicus [Van den Eijnden 1983b]
- spleen; Bos taurus, Rattus norvegicus [Beyer 1981, Taylor 2003]
- thymus; Bos taurus, Mus musculus [Van den Eijnden 1983a, Blanken 1985, Van Halbeek 1983, Seppo 1995, Milland 2006]
- urothelial cell line; Homo sapiens [Meldgaard 1994]

References:
[Basu 1973] Basu, M.; Basu, S. Enzymatic synthesis of a blood group B-related pentaglycosylceramide by an alpha-galactosyltransferase from rabbit bone marrow (1973), J. Biol. Chem., 248, 1700-1706.
[Blake 1981] Blake, D.A.; Goldstein, I.J. An alpha-D-galactosyltransferase activity in Ehrlich ascites tumor cells. Biosynthesis and characterization of a trisaccharide (alpha-D-galactose-(1-3)-N-acetyllactosamine) (1981), J. Biol. Chem., 256, 5387-5393.
[Van den Eijnden 1983a] Van den Eijnden, D.H.; Blanken, W.M.; Winterwerp, H.; Schiphorst, W.E.C.M. Identification and characterization of an UDP-Gal: N-acetyllactosaminide alpha-1,3-D-galactosyltransferase in calf thymus (1983), Eur. J. Biochem., 134, 523-530.
[Elices 1987] Elices, M.J.; Goldstein, I.J. Glycosyltransferase activities of Ehrlich ascites tumor cells: detection, isolation, and characterization using oligosaccharide-Synsorb beads (1987), Arch. Biochem. Biophys., 254, 329-341.
[Blanken 1985] Blanken, W.M.; van den Eijnden, D.H. Biosynthesis of terminal Gal alpha (1-3)Gal beta 1-4)GlcNAc-R oligosaccharide sequences on glycoconjugates. Purification and acceptor specificity of a UDP-Gal:N-acetyllactosaminide alpha(1-3)galactosyltransferase from calf thymus (1985), J. Biol. Chem., 260, 12927-12934.
[Beyer 1981] Beyer, T.A.; Sadler, J.E.; Rearick, J.I.; Paulson, J.C.; Hill, R.L. Glycosyltransferases and their use in assessing oligosaccharide structure and structure-function relationships (1981), Adv. Enzymol. Relat. Areas Mol. Biol., 52, 23-175.
[Elices 1989] Elices, M.J.; Goldstein, I.J. Biosynthesis of bi-, tri-, and tetraantennary oligosaccharides containing alpha-D-galactosyl residues at their nonreducing termini. Branch specificity of the Ehrlich tumor cell alpha(1,3)-galactosyltransferase (1989), J. Biol. Chem., 264, 1375-1380.
[Joziasse 1992] Joziasse, D.H.; Shaper, N.L.; Kim, D.; van den Eijnden, D.H.; Shaper, J.H. Murine alpha 1,3-galactosyltransferase. A single gene locus specifies four isoforms of the enzyme by alternative splicing (1992), J. Biol. Chem., 267, 5534-5541.
[Elices 1986] Elices, M.J.; Blake, D.A.; Goldstein, I.J. Purification and characterization of a UDP-Gal:beta-D-Gal(1,4)-D-GlcNAc alpha(1,3)-galactosyltransferase from Ehrlich ascites tumor cells (1986), J. Biol. Chem., 261, 6064-6072.
[Van Halbeek 1983] Van Halbeek, H.; Vliegenthart, J.F.G. alpha-D-Galactosyltransferase activity in calf thymus. A high-resolution 1H-NMR study (1983), Biochem. Biophys. Res. Commun., 110, 124-131.
[Van den Eijnden 1983b] Van den Eijnden, D.H.; Winterwerp, H.; Smeeman, P.; Schiphorst, W.E.C.M. Novikoff ascites tumor cells contain N-acetyllactosaminide beta 1-3 and beta 1-6 N-acetylglucosaminyltransferase activity (1983), J. Biol. Chem., 258, 3435-3437.
[Henion 1994] Henion, T.R.; Macher, B.A.; Anaraki, F.; Galili, U. Defining the minimal size of catalytically active primate alpha 1,3 galactosyltransferase: structure-function studies on the recombinant truncated enzyme (1994), Glycobiology, 4, 193-201.
[Seppo 1995] Seppo, A.; Penttila, L.; Niemela, R.; Maaheimo, H.; Renkonen, O.; Keane, A. Enzymic synthesis of octadecameric saccharides of multiply branched blood group I-type, carrying four distal alpha1,3-galactose or beta1,3-GlcNAc residues (1995), Biochemistry, 34, 4655-4661.
[Meldgaard 1994] Meldgaard, P.; Holmes, E.H.; Bennett, E.P.; Clausen, H.; Zeuthen, J.; Wolf, H.O.T.F. Blood group ABO-related glycosylation of urothelial cell lines: immunocytological, enzymic, and genetic characterization (1994), Cancer Res., 54, 2440-2447.
[Stults 1999] Stults, C.L.M.; Macher, B.A.; Bhatti, R.; Srivastava, O.P.; Hindsgaul, O. Characterization of the substrate specificity of alpha1,3-galactosyltransferase utilizing modified N-acetyllactosamine disaccharides (1999), Glycobiology, 9, 661-668.
[Mercier 2002] Mercier, D.; Charreau, B.; Wierinckx, A.; Keijser, R.; Adriaensens, L.; Van den Berg, R.; Joziasse, D.H. Regulation of alpha1,3galactosyltransferase expression in pig endothelial cells: Implications for xenotransplantation (2002), Eur. J. Biochem., 269, 1464-1473.
[Zhang 2003] Zhang, Y.; Swaminathan, G.J.; Deshpande, A.; Boix, E.; Natesh, R.; Xie, Z.; Acharya, K.R.; Brew, K. Roles of individual enzyme-substrate interactions by alpha-1,3-galactosyltransferase in catalysis and specificity (2003), Biochemistry, 42, 13512-13521.
[Taylor 2003] Taylor, S.G.; McKenzie, I.F.; Sandrin, M.S. Characterization of the rat alpha(1,3)galactosyltransferase: evidence for two independent genes encoding glycosyltransferases that synthesize Galalpha(1,3)Gal by two separate glycosylation pathways (2003), Glycobiology, 13, 327-337.
[Milland 2006] Milland, J.; Christiansen, D.; Lazarus, B.D.; Taylor, S.G.; Xing, P.X.; Sandrin, M.S. The molecular basis for galalpha(1,3)gal expression in animals with a deletion of the alpha1,3galactosyltransferase gene (2006), J. Immunol., 176, 2448-2454.
[Tumbale 2008a] Tumbale, P.; Jamaluddin, H.; Thiyagarajan, N.; Brew, K.; Acharya, K.R. Structural basis of UDP-galactose binding by alpha-1,3-galactosyltransferase (alpha3GT): role of negative charge on aspartic acid 316 in structure and activity (2008), Biochemistry, 47, 8711-8718.
[Molina 2007] Molina, P.; Knegtel, R.M.; Macher, B.A. Site-directed mutagenesis of glutamate 317 of bovine alpha -1,3Galactosyltransferase and its effect on enzyme activity: Implications for reaction mechanism (2007), Biochim. Biophys. Acta, 1770, 1266-1273.
[Jamaluddin 2009] Jamaluddin, H.; Tumbale, P.; Ferns, T.A.; Thiyagarajan, N.; Brew, K.; Acharya, K.R. Crystal structure of alpha-1,3-galactosyltransferase (alpha3GT) in a complex with p-nitrophenyl-beta-galactoside (pNPbetaGal) (2009), Biochem. Biophys. Res. Commun., 385, 601-604.
[Pasek 2009] Pasek, M.; Ramakrishnan, B.; Boeggeman, E.; Manzoni, M.; Waybright, T.; Qasba, P. Bioconjugation and detection of lactosamine moiety using αl, 3-galactosyltransferase mutants that transfer C2-modified galactose with a chemical handle (2009), Bioconjug. Chem., 20, 608-618.
[Tumbale 2008b] Tumbale, P.; Jamaluddin, H.; Thiyagarajan, N.; Acharya, K.R.; Brew, K. Screening a limited structure-based library identifies UDP-GalNAc-specific mutants of alpha-1,3-galactosyltransferase (2008), Glycobiology, 18, 1036-1043.
[Shoemaker 2008] Shoemaker, G.; Soya, N.; Palcic, M.; Klassen, J. Temperature-dependent cooperativity in donor-acceptor substrate binding to the human blood group glycosyltransferases (2008), Glycobiology, 18, 587-592.
[Han 2012] Han, W.; Cai, L.; Wu, B.; Li, L.; Xiao, Z.; Cheng, J.; Wang, P.G. The wciN gene encodes an alpha-1,3-galactosyltransferase involved in the biosynthesis of the capsule repeating unit of Streptococcus pneumoniae serotype 6B (2012), Biochemistry, 51, 5804-5810.
[Ohashi 2012] Ohashi, T.; Fujiyama, K.; Takegawa, K. Identification of novel alpha1,3-galactosyltransferase and elimination of alpha-galactose-containing glycans by disruption of multiple alpha-galactosyltransferase genes in Schizosaccharomyces pombe (2012), J. Biol. Chem., 287, 38866-38875.
[Gomez 2013] Gomez, H.; Lluch, J.; Masgrau, L. Substrate-assisted and nucleophilically assisted catalysis in bovine alpha1,3-galactosyltransferase. Mechanistic implications for retaining glycosyltransferases (2013), J. Am. Chem. Soc., 135, 7053-7063.
[Ardevol 2015] Ardevol, A.; Rovira, C. Reaction mechanisms in carbohydrate-active enzymes: glycoside hydrolases and glycosyltransferases. Insights from ab initio quantum mechanics/molecular mechanics dynamic simulations (2015), J. Am. Chem. Soc., 137, 7528-7547.
[Galili 2014] Galili, U. Significance of the evolutionary alpha1,3-galactosyltransferase (GGTA1) gene inactivation in preventing extinction of apes and old world monkeys (2014), J. Mol. Evol., 80, 1-9.
[Park 2015] Park, H.; Kim, Y.; Kim, K.; Kim, Y.; Yang, Y.; Jin, J.; Kim, Y.; Kim, B.; Shim, H.; Kim, Y. Comparative n-linked glycan analysis of wild-type and alpha1,3-galactosyltransferase gene knock-out pig fibroblasts using mass spectrometry approaches (2015), Mol. Cells, 38, 65-74.
[Chen 2016] Chen, C.; Liu, B.; Xu, Y.; Utkina, N.; Zhou, D.; Danilov, L.; Torgov, V.; Veselovsky, V.; Feng, L. Biochemical characterization of the novel alpha-1, 3-galactosyltransferase WclR from Escherichia coli O3 (2016), Carbohydr. Res., 430, 36-43 .
[Wang 2020] Wang, Q.; Zhang, X.; Wang, B.; Bai, G.; Pan, D.; Yang, P.; Tao, K.; Li, X.; Dou, K. Immortalization of porcine hepatocytes with a alpha-1,3-galactosyltransferase knockout background (2020), Xenotransplantation, 27, e12550 .